Organism: Ralstonia pickettii (strain 12J)

Sub-pathway: pyridoxal 5'-phosphate from pyridoxamine 5'-phosphate
Step 1 of 1: Pyridoxine/pyridoxamine 5'-phosphate oxidase, gene pdxH (Rpic_0717), UniProt B2U826, EC 1.4.3.5
  pyridoxamine 5'-phosphate + O2 + H2O = pyridoxal 5'-phosphate + H2O2 + NH4(+) [RHEA:15817]
  pyridoxine 5'-phosphate + O2 = pyridoxal 5'-phosphate + H2O2 [RHEA:15149]
  Cofactors: FMN
  Function: Catalyzes the oxidation of either pyridoxine 5'-phosphate (PNP) or pyridoxamine 5'-phosphate (PMP) into pyridoxal 5'-phosphate (PLP).
  Evidence for the pathway: by sequence model

Sub-pathway: pyridoxal 5'-phosphate from pyridoxine 5'-phosphate
Step 1 of 1: Pyridoxine/pyridoxamine 5'-phosphate oxidase, gene pdxH (Rpic_0717), UniProt B2U826, EC 1.4.3.5
  pyridoxamine 5'-phosphate + O2 + H2O = pyridoxal 5'-phosphate + H2O2 + NH4(+) [RHEA:15817]
  pyridoxine 5'-phosphate + O2 = pyridoxal 5'-phosphate + H2O2 [RHEA:15149]
  Cofactors: FMN
  Function: Catalyzes the oxidation of either pyridoxine 5'-phosphate (PNP) or pyridoxamine 5'-phosphate (PMP) into pyridoxal 5'-phosphate (PLP).
  Evidence for the pathway: by sequence model

Pathway: pyridoxal 5'-phosphate salvage (cofactor metabolism) in Ralstonia pickettii (strain 12J).
